Pathway: L-isoleucine biosynthesis
Organism: Halorhodospira halophila (strain DSM 244 / SL1) (Ectothiorhodospira halophila (strain DSM 244 / SL1))

Class: Amino-acid biosynthesis

Sub-pathway: L-isoleucine from 2-oxobutanoate
Step 2 of 4: Ketol-acid reductoisomerase (NADP(+)), gene ilvC (Hhal_0693), UniProt A1WUW3, EC 1.1.1.86
  (2R)-2,3-dihydroxy-3-methylbutanoate + NADP(+) = (2S)-2-acetolactate + NADPH + H(+) [RHEA:22068]
  (2R,3R)-2,3-dihydroxy-3-methylpentanoate + NADP(+) = (S)-2-ethyl-2-hydroxy-3-oxobutanoate + NADPH + H(+) [RHEA:13493]
  Cofactors: Mg(2+)
  Function: Involved in the biosynthesis of branched-chain amino acids (BCAA). Catalyzes an alkyl-migration followed by a ketol-acid reduction of (S)-2-acetolactate (S2AL) to yield (R)-2,3-dihydroxy-isovalerate. In the isomerase reaction, S2AL is rearranged via a Mg-dependent methyl migration to produce 3-hydroxy-3-methyl-2-ketobutyrate (HMKB). In the reductase reaction, this 2-ketoacid undergoes a metal-dependent reduction by NADPH to yield (R)-2,3-dihydroxy-isovalerate.
  Evidence for the pathway: by sequence model
Step 3 of 4: Dihydroxy-acid dehydratase, gene ilvD (Hhal_0179), UniProt A1WTG1, EC 4.2.1.9
  (2R)-2,3-dihydroxy-3-methylbutanoate => 3-methyl-2-oxobutanoate + H2O [RHEA:24809]
  (2R,3R)-2,3-dihydroxy-3-methylpentanoate => (S)-3-methyl-2-oxopentanoate + H2O [RHEA:27694]
  Cofactors: [2Fe-2S] cluster, Mg(2+)
  Function: Functions in the biosynthesis of branched-chain amino acids. Catalyzes the dehydration of (2R,3R)-2,3-dihydroxy-3-methylpentanoate (2,3-dihydroxy-3-methylvalerate) into 2-oxo-3-methylpentanoate (2-oxo-3-methylvalerate) and of (2R)-2,3-dihydroxy-3-methylbutanoate (2,3-dihydroxyisovalerate) into 2-oxo-3-methylbutanoate (2-oxoisovalerate), the penultimate precursor to L-isoleucine and L-valine, respectively.
  Evidence for the pathway: by sequence model
